# Aspartic proteinase 3 (YPS1, YLR120C, UniProt P32329); also called Proprotein convertase, Yapsin-1

Organism: Saccharomyces cerevisiae S288C
EC: 3.4.23.41
General function: signal transduction involved in filamentous growth
Specific function: Cleaves proteins C-terminally to mono- and paired-basic residues. Involved in the shedding of a subset of GPI-anchored plasma membrane proteins from the cell surface, including itself, GAS1 and MSB2. May also play a role in the maturation of GPI-mannoproteins associated with the cell wall. Can process the alpha-mating factor precursor. Required for cell wall integrity.

## Pathways
Stress-activated signalling pathways: starvation test 1 (PW003483)

## Gene Ontology
Function: peptide mating pheromone maturation involved in conjugation with cellular fusion; protein processing; signal transduction involved in filamentous growth; aspartic-type endopeptidase activity; protein catabolic process; fungal-type cell wall organization; anchored component of plasma membrane